AKT1-APPL1-AR complex
Homo sapiens, CORUM

The endocytic protein termed APPL (adapter protein containing PH domain, PTB domain, and leucine zipper motif), that translocates to the nucleus upon growth factor stimulation, down-regulates AR-mediated transcription in a dose-dependent manner. Interaction between the AR and APPL is mediated by Akt (PMID: 17940184).

Functions: nucleus; response to testosterone; negative regulation of DNA-templated transcription; cellular response to steroid hormone stimulus
Drugs: Using luciferase reporter gene experiments in PC-3 cells, it was shown that (the non-FDA approved drug) dihydrotestosterone (DHT) increases the activity of the AKT1-APPL1-AR complex (PMID: 12621049). However, AKT1 and APPL1 suppress androgen receptor (AR) transactivation.
Cell line: COS-1 cells
Purification: anti tag coimmunoprecipitation
Reference: PMID 12621049

Subunits (3):
- AKT1 (AKT serine/threonine kinase 1): RAC-alpha serine/threonine-protein kinase
- APPL1 (adaptor protein, phosphotyrosine interacting with PH domain and leucine zipper 1): DCC-interacting protein 13-alpha
- AR (androgen receptor): Androgen receptor
